# DSG4
Organism: Homo sapiens
Protein name: Desmoglein-4

Ligands in cell-cell communication lists:
- DSC1 (Desmocollin-1): listed by CellChatDB v2, ConnectomeDB2025, ICELLNET v2, LIANA consensus, NicheNet v2, connectomeDB2020; DESMOSOME signalling; cell-cell contact; Cell adhesion; plasma membrane ligand; PMID 27298358
- DSC2 (Desmocollin-2): listed by CellChatDB v2, ConnectomeDB2025, ICELLNET v2, LIANA consensus, NicheNet v2, connectomeDB2020; DESMOSOME signalling; cell-cell contact; Cell adhesion; plasma membrane ligand; PMID 27298358
- DSC3 (Desmocollin-3): listed by CellChatDB v2, ConnectomeDB2025, ICELLNET v2, LIANA consensus, NicheNet v2, connectomeDB2020; DESMOSOME signalling; cell-cell contact; Cell adhesion; plasma membrane ligand; PMID 27298358
- EFNB1 (Ephrin-B1): listed by Cellinker (via LIANA), NicheNet v2